Kinetic measurements of one enzymatic reaction
Homo sapiens: enoyl-CoA hydratase 2 (EC 4.2.1.119), HSD17B4 (P51659). Source: Purification and properties of human D-3-hydroxyacyl-CoA dehydratase: medium-chain enoyl-CoA hydratase is D-3-hydroxyacyl-CoA dehydratase (PMID 8902629).
  - forward direction; tissue liver; rate law Michaelis-Menten; pH 7.5, 30 °C; Km(2-trans-Dodecenoyl-CoA) 4e-06 M, concentration(2-trans-Dodecenoyl-CoA) 0 to 0.0001 M, Vmax 0.0047 mol s^-1 g^-1
  - forward direction; tissue liver; rate law Michaelis-Menten; pH 7.5, 30 °C; Km(2-trans-Dodecenoyl-CoA) 5e-06 M, Vmax 0.002583 mol s^-1 g^-1, concentration(2-trans-Dodecenoyl-CoA) 0 to 0.0001 M

Reaction: H2O + 2-trans-Dodecenoyl-CoA <-> (R)-3-Hydroxydodecanoyl-CoA (SABIO-RK)